ModelSEED biochemistry: EC 3.1.7

19 reactions.

H2O + Copalyl diphosphate => PPi + (+)-copalol
  (+)-copalol synthase, rxn23289; EC 3.1.7.-, 4.2.3.-; MetaCyc RXN-12986; Rhea 40007, 40008, 40009, 40010
H2O + DMAPP => PPi + Prenol
  prenyl-diphosphate diphosphohydrolase, rxn02524; EC 3.1.7.1; KEGG R03541; MetaCyc PRENYL-PYROPHOSPHATASE-RXN; Rhea 21496, 21497, 21498, 21499; also called Prenyl-diphosphate pyrophosphohydrolase; prenol pyrophosphatase; prenyl-diphosphatase; prenyl-pyrophosphatase
H2O + Farnesyldiphosphate <=> PPi + Farnesol
  Farnesyl diphosphate diphosphatase, rxn11530; EC 3.1.7.1; KEGG R08144
H2O + DMAPP => PPi + Prenol
  prenylphosphatase, rxn20607; EC 3.1.7.1; KEGG R03541; MetaCyc PRENYL-PYROPHOSPHATASE-RXN; Rhea 21496, 21497, 21498, 21499; also called Prenyl-diphosphate pyrophosphohydrolase; prenol pyrophosphatase; prenyl-diphosphatase; prenyl-diphosphate diphosphohydrolase; obsolete duplicate of rxn02524
H2O + Guanosine 3',5'-bis(diphosphate) => PPi + GDP + H+
  guanosine-3',5'-bis(diphosphate) 3'-diphosphohydrolase, rxn00242; EC 3.1.7.2; KEGG R00336; MetaCyc PPGPPSYN-RXN; BiGG G35DP, GDPDP3PH, PPGPP, PPGPPDP; Rhea 14253, 14254, 14255, 14256; also called Guanosine-3',5'-bis(diphosphate) 3'-pyrophosphohydrolase; PpGpp phosphohydrolase; PpGpp-3'-pyrophosphohydrolase; guanosine-3',5'-bis(diphosphate) 3'-diphosphatase
H2O + Guanosine 5'-triphosphate,3'-diphosphate => PPi + GTP + H+
  guanosine 3'-diphosphate 5'-triphosphate 3'-diphosphatase, rxn26396; EC 3.1.7.2; MetaCyc RXN0-6427; Rhea 33055, 33056, 33057, 33058
H2O + Guanosine 3',5'-bis(diphosphate) => PPi + GDP + H+
  Guanosine-3',5'-bis(diphosphate) 3'-pyrophosphohydrolase, rxn33062; EC 3.1.7.2; KEGG R00336; MetaCyc PPGPPSYN-RXN; BiGG G35DP, GDPDP3PH, PPGPP, PPGPPDP; Rhea 14253, 14254, 14255, 14256; also called PpGpp phosphohydrolase; PpGpp-3'-pyrophosphohydrolase; guanosine-3',5'-bis(diphosphate) 3'-diphosphatase; guanosine-3',5'-bis(diphosphate) 3'-diphosphohydrolase; obsolete duplicate of rxn00242
H2O + Monoterpenyl diphosphate <=> PPi + H+ + Monoterpenol
  Monoterpenyl-diphosphate pyrophosphohydrolase, rxn06295; EC 3.1.7.3; KEGG R03016
H2O + Monoterpenyl-Diphosphates <=> PPi + Monoterpenols
  bornyl pyrophosphate hydrolase, rxn20207; EC 3.1.7.3; MetaCyc MONOTERPENYL-PYROPHOSPHATASE-RXN; also called monoterpenyl-diphosphatase; monoterpenyl-diphosphate diphosphohydrolase; monoterpenyl-pyrophosphatase; not balanced as written (CPDFORMERROR)
2 H2O + Geranylgeranyl diphosphate => PPi + Sclareol
  Geranylgeranyl-diphosphate diphosphohydrolase (sclareol-forming), rxn14096; EC 3.1.7.4; KEGG R08992; MetaCyc RXN-9454; also called GGPP:sclareol cyclase; geranylgeranyl pyrophosphate-sclareol cyclase; geranylgeranyl pyrophosphate:sclareol cyclase; sclareol cyclase
H2O + Geranylgeranyl diphosphate => PPi + Geranylgeraniol
  Geranyl-diphosphate diphosphohydrolase, rxn14009; EC 3.1.7.5; KEGG R08993; MetaCyc RXN-10627; Rhea 26237, 26238, 26239, 26240; also called geranylgeranyl diphosphate diphosphatase; geranylgeranyl diphosphate phosphatase
H2O + Farnesyldiphosphate => PPi + 2-trans,6-trans-Farnesol
  trans,trans-Farnesyl-diphosphate diphosphohydrolase, rxn14080; EC 3.1.7.6; KEGG R08697; MetaCyc RXN-8617; Rhea 27526, 27527, 27528, 27529; also called (2E,6E)-farnesyl-diphosphate diphosphohydrolase; FPP phosphatase; farnesyl diphosphatase
H2O + Farnesyldiphosphate => PPi + Drimenol
  (2E,6E)-farnesyl-diphosphate diphosphohydrolase (drimenol-forming), rxn16470; EC 3.1.7.7, 4.2.3.194; KEGG R09628; MetaCyc RXN-11900; Rhea 28290, 28291, 28292, 28293; also called drimenol cyclase; farnesyl pyrophosphate:drimenol cyclase
H2O + Halima-5(6),13-dien-15-yl diphosphate => PPi + Tuberculosinol
  tuberculosinyl diphosphate diphosphohydrolase (tuberculosinol forming), rxn16669; EC 3.1.7.8; KEGG R09828; MetaCyc RXN-9459; Rhea 31783, 31784, 31785, 31786; also called Rv3378c; tuberculosinol synthase
H2O + Halima-5(6),13-dien-15-yl diphosphate => PPi + (13S)-Isotuberculosinol
  tuberculosinyl diphosphate diphosphohydrolase (isotuberculosinol forming), rxn16670; EC 3.1.7.9; KEGG R09829; MetaCyc RXN-12814; Rhea 31791, 31792, 31793, 31794; also called Rv3378c; isotuberculosinol synthase
H2O + Geranylgeranyl diphosphate => PPi + (13E)-Labda-7,13-dien-15-ol
  geranylgeranyl-diphosphate diphosphohydrolase [(13E)-labda-7,13-dien-15-ol-forming], rxn16714; EC 3.1.7.10; KEGG R09874; MetaCyc RXN-12892
H2O + trans,trans,cis-Geranylgeranyl diphosphate => PPi + (13E)-Labda-7,13-dien-15-ol
  (13E)-labda-7,13-dien-15-ol synthase, rxn23232; EC 3.1.7.10; MetaCyc RXN-12892
H2O + Geranyldiphosphate => PPi + Geraniol
  geranyl-diphosphate diphosphohydrolase, rxn12058; EC 3.1.7.11, 3.1.7.3; KEGG R08396; MetaCyc RXN-17103, RXN-8618; Rhea 32679, 32680, 32681, 32682; also called geranyl diphosphate diphosphatase
H2O + (+)-kolavenyl diphosphate => PPi + CPD-20431
  unnamed reaction, rxn40514; EC 3.1.7.12; MetaCyc RXN-18973; Rhea 54672, 54673, 54674, 54675